lutein biosynthesis

Organism: Arabidopsis thaliana
Source: AraCyc PMN 17

Identifier: PWY-5947
Pathway class: C40 Carotenoid Biosynthesis
Part of: superpathway of carotenoid biosynthesis in plants
Linked pathways: δ-carotene -> α-carotene biosynthesis
References: PMID 16492736, 15012246, 20582313

Summary:
Supporting evidence for this pathway in Arabidopsis thaliana col: This pathway is on the list of Common Viridiplantae Pathways (CVP) generated for the COMET project, which includes pathways that are thought to be present in all or most Viridiplantae species including algae. All UPP pathways are automatically imported into databases regardless of Pathologic predictions. Summary from MetaCyc: General Background Carotenoids are isoprenoid pigments in the yellow to red color range. They have conjugated double bond chains of varying length with varying substituents, which determines their light absorption spectrum. They are produced by photosynthetic organisms and some non-photosynthetic fungi and bacteria. Animals, including humans, cannot synthesize carotenoids, although they are an essential source of retinoids and vitamin A. Carotenoids have diverse functions that include participation in photosynthetic light-harvesting complexes, serving as antioxidants, virulence factors, and modulation of membrane function. In photosynthetic organisms carotenoids provide protection against photooxidative stress through energy-dissipation of excess light absorbed by the antenna pigments as well as light-harvest. The prominent lutein, as well as zeaxanthin, are involved in the reduction of cataract and macular degeneration; others are exploited as coloring agents in flowers and fruits to attract pollinators (and in industry as food colorant) and agents of seed dispersal. Carotenoids serve as precursors for the plant growth hormone abscisic acid and vitamin A (for a succinct review of the applications of carotenoids, see [PMID 15012246]). In addition, they may be cleaved to apocarotenoids, whose functions include serving as a cofactor for light-sensing proteins, acting as hormones, or acting as antifungals. Carotenoids have been the subject of metabolic pathway engineering studies because microbial carotenoid production is environmentally preferable to chemical synthesis. Over 700 carotenoids have been identified. The two main structural classes of carotenoids are the carotenes and the xanthophylls, which are composed of hydrocarbons and oxygenated hydrocarbons, respectively. Most carotenoids have a C40 chain length derived from the symmetric precursor 15-cis-phytoene (see pathway neurosporene biosynthesis). 15-cis-phytoene is derived from geranylgeranyl pyrophosphate, which is in turn derived from (2E,6E)-farnesyl pyrophosphate and isopentenyl pyrophosphate (see pathway geranylgeranyl pyrophosphate biosynthesis). Larger, C50 carotenoids also occur in nature and appear to be derived from the addition of two isoprene units to a C40 carotenoid. Biosynthetic intermediates and novel bacterial genes involved in C50 carotenoid biosynthesis have been identified and biosynthetic pathways postulated in only a few organisms (as in [PMID 11511870, 11432736, 17008032, 20802040, 25712483]). Smaller, C30 carotenoids have also been found in plants and microorganisms. In microorganisms they appear to be synthesized by a distinct C30 pathway, whereas in plants they appear to result from cleavage of C40 carotenoids. 4,4'-diaponeurosporene is a bacterial C30 carotenoid derived from (2E,6E)-farnesyl pyrophosphate. It is an intermediate in the biosynthesis of the secondary metabolite staphyloxanthin in Staphylococcus aureus (see pathway staphyloxanthin biosynthesis). 4,4'-diaponeurosporene has also been identified in a few other bacteria [PMID 20303609, 9297464]. Genes encoding the enzymes of carotenoid biosynthesis have been cloned from many plants, cyanobacteria and other microorganisms ([PMID 20582313, 11511870, 18535920, 17257797, 17912511, 12730708]. Extensive comparative genomics analysis of microbial carotenoid biosynthetic proteins has shown new phylogenetic and evolutionary patterns of these pigments that had not been found in previous, more limited, analyses [PMID 20582313]. About This Pathway Carotenoids with cyclic ends are integral constituents of plants, algae and cyanobacteria photosynthetic reaction centers. Lutein is a xanthophyll carotenoid abundant in green leafy vegetables such as spinach and kale, but also found in other organisms. Lutein is used as an antioxidant and for blue light absorption. In some fruits and flowers, such as marigolds lutein is covalently bound to one or more fatty acids. In animals lutein is found in egg yolks, fats and the corpus luteum (endocrine structure in mammals, involved in the production of the progestogens during pregnancy). It is also found in a concentrated area of the macula, a small area of the retina responsible for central vision. Lutein is produced from δ-carotene in three steps via α-carotene and zeinoxanthin.

Steps:
1. δ-carotene => α-carotene (EC 5.5.1.19; RXN1F-148)
   no enzyme is linked to this step in the database
2. H+ + α-carotene + NADPH + dioxygen => zeinoxanthin + NADP+ + H2O (EC 1.14.99; RXN-5961)
   enzyme: β-ring hydroxylase, encoded by β-OHase 1 (AT4G25700)
   enzyme: α-carotene β-ring hydroxlase, encoded by β-OHase 2 (AT5G52570); evidence: PMID 12782726, 11587509. Note: A second Arabidopsis thaliana β-hydroxylase shares 70% identity with the β-ring hydroxylase previously identified [PMID 11587509]. The gene was isolated and expressed in recombinant E. coli strains engineered to accumulate β- or ε-carotenes: in a β-carotene-accumulating background, the β-hydroxylase 2 cDNA produced 90% zeaxanthin and 6% of β-cryptoxanthin intermediate; in an ε-carotene-accumulating background (δ-carotene), the cDNA produced only small amounts (<6%) of the hydroxylated product: ε,ψ-carotene-3-ol [PMID 11587509]. The enzyme was not tested for its ability to hydroxylase α-carotene, but it is hypothesized that it can perform this activity [PMID 12782726]. Moreover, mutants deficient in the production of this enzyme were isolated and shown to be defective in the production of β-ring hydroxylated carotenoids. The mere depletion of one gene does not suffice to abolish the activity as a degree of genetic redundancy was observed for this activity [PMID 12782726].
   enzyme: β-ring hydroxylase, encoded by LUT5 (AT1G31800); evidence: PMID 16492736. Note: A number of Arabidopsis thaliana mutants affected in the LUT5 gene were shown to be defective in the production of lutein (18% reduction) and accumulates two lutein biosynthesis-intermediate compounds: α-carotene and α-cryptoxanthin. Moreover, a reduction in total amounts of β,β-carotenoids is observed alongside an increase in total β,ε-carotenoids [PMID 16492736]. It is therefore thought that the protein encoded by this gene possesses β-ring hydroxylase activity [PMID 16492736]. The enzyme has not been purified and characterized.
3. zeinoxanthin + a reduced [NADPH-hemoprotein reductase] + dioxygen => lutein + an oxidized [NADPH-hemoprotein reductase] + H2O (EC 1.14.14.158; RXN-5962)
   enzyme: carotene epsilon-hydroxylase, encoded by AT4G15110
   enzyme: carotene beta-ring hydroxylase, encoded by LUT5 (AT1G31800); evidence: PMID 16492736. Note: A number of Arabidopsis thaliana mutants affected in the LUT5 gene were shown to be defective in the production of lutein (18% reduction) and accumulates two lutein biosynthesis-intermediate compounds: α-carotene and α-cryptoxanthin. Moreover, a reduction in total amounts of β,β-carotenoids is observed alongside an increase in total β,ε-carotenoids [PMID 16492736]. It is therefore thought that the protein encoded by this gene possesses β-ring hydroxylase activity [PMID 16492736]. The enzyme has not been purified and characterized.
   enzyme: ε-ring hydroxylase, encoded by LUT1 (AT3G53130); evidence: PMID 12782726, 11587509, 8837513, 14709673. Note: A number of Arabidopsis thaliana mutants affected in the LUT1 gene were shown to be defective in the production of lutein from zeinoxanthin, indicating that the enzyme encoded by this gene possesses ε-hydroxylase activity [PMID 14709673, 8837513]. The enzyme has not been purified and characterized.

Genes (5): BETA-OHASE 1, BETA-OHASE 2, CYP97A3, CYP97B3, LUT1
